Candidate Homo sapiens genes, from OCR of the figure and alias matching: GLS, MTOR, ACLY

Caption: Biochemical and metabolic changes within the tumor. Tumor cells are organized as an anabolically active group that continuously interchanges molecules with the environment. A. Usually, as the tumor progresses, its cells secrete lactate as an anaerobic product of energy metabolism. Lactate, in turn, reduces the pH of the surroundings to promote a change in the phenotype of infiltrating macrophages from M1 to M2. M2 macrophages, together with myeloid-derived suppressor cells, are associated with tolerogenic functions that enable the tumor to evade the immune action. Lactate is also mobilized to the liver with the employment of the high vascularization of the microenvironment to produce glucose via the Cori cycle, which then can return to the tumor in an endless loop. At the same time, malignant cells release acetate from lysines within histones as a protective mechanism against the acidic pH. B. At the cellular level, the neoplasm develops point mutations in the genome, such as mutations that induce the Ras-Akt-mTOR pathway, to increase glycolysis within the cell. The continuous activation of glycolysis, together with the Akt-induced ACLY enzyme, led to citrate generation within the mitochondria to fuel the Krebs cycle. Malate, through the malic enzyme, increases the pyruvate concentration. Both citrate and pyruvate are transformed into acetyl-coenzyme A, which can either be employed as an acetate group donor for the DNA acetylation process or can be extruded from the cell to the microenvironment to function as a regulator of intracellular pH. Enhanced glycolysis can also be promoted via the upregulation of hexokinase II and by the high glucose concentration secondary to the HIF-1α-mediated increase in glucose transporters. HIF-1α is also related to the transcription of glutamine transporters at the cellular membrane; along with adipophilin, it induces the formation of lipid droplets in close contact with the mitochondria. These lipid droplets contain a high amount of fatty acids secondary to the high expression of fatty acid synthase by SREBPs. Fatty acids are assembled into triacylglycerides, which are lysed by the hormone-sensitive lipase to provide energy to the tumor cell. The translocation of glutamine transporters into the cellular membrane promotes an increase in intracellular glutamine, which is transformed into glutamate via the upregulation of glutaminase, which produces ammonia as a waste product. Ammonia, in turn, is a signal for autophagy that the cancer cell employs to secure a continuous pool of energy and biomolecules for its anabolic processes. Inside the mitochondria, isocitrate dehydrogenase is transformed into an aberrant form of α-ketoglutarate termed 2-hydroxyglutarate. This reaction can be promoted by the anaplerotic reaction of glutamate, which is introduced as α-ketoglutarate by either GDH or ALT enzymes, depending on the presence of low or high glucose metabolism within the cell, respectively. Glutamate, with the help of NADPH, is associated with the generation of glutathione, which is the most potent antioxidant that safeguards the malignant cell from reactive oxygen species-mediated death. Abbreviations: FASN: fatty acid synthase; HIF-1α: hypoxia-inducible factor-1α; GLS: glutaminase; NH4+: ammonia; SREBP: sterol regulatory element-binding protein; HSL: hormone-sensitive lipase; IDH: isocitrate dehydrogenase; 2-HG: 2-hydroxyglutarate; ATP: adenosine triphosphate; GDH: glutamate dehydrogenase; ALT: alanine transaminase; NADPH: nicotinamide adenine dinucleotide phosphate; ACLY: ATP-citrate lyase; acetyl-CoA: acetyl-coenzyme A; HK2: hexokinase II; ME: malic enzyme; α-KG: α-ketoglutarate.
Paper: Understanding tumor anabolism and patient catabolism in cancer-associated cachexia. Alejandro Schcolnik-Cabrera, et al. Am J Cancer Res. 2017;7(5):1107-1135. PMC5446478, Figure 3
Pathway figure: Biochemical and metabolic changes within the tumor
